CCR3: innate immunity interactions
Curated in InnateDB. Organism: Homo sapiens.

CCL11 interacts with CCR3 (physical association). experimental interaction detection, PMID 9169459; experimental interaction detection, PMID 10733106; experimental interaction detection, PMID 9207005; competition binding, eosinophil, acute myeloid leukemia cell line, PMID 8642344; monoclonal antibody blockade, monocyte-derived dendritic cell, PMID 12218106; scintillation proximity assay, PMID 23597562; competition binding, PMID 16102831
CCL14 interacts with CCR3 (physical association). biochemical, PMID 9346309; competition binding, epithelial cell, ovary cell line, PMID 9346309; fluorescence technology, osteosarcoma cell line, PMID 9548457
CCL18 interacts with CCR3 (physical association). competition binding, eosinophil, PMID 10640766
CCL26 interacts with CCR3 (physical association). experimental interaction detection, PMID 10488147; competition binding, precursor B cell, PMID 10488147; competition binding, PMID 16102831
CCL26 interacts with CCR3 (physical association; CCL26 dna). experimental interaction detection, PMID 10488147; competition binding, precursor B cell, PMID 10488147; competition binding, PMID 16102831
CCL5 interacts with CCR3 (physical association). biochemical, PMID 7622448; experimental interaction detection, PMID 10733106; competition binding, eosinophil, acute myeloid leukemia cell line, PMID 8642344
CCL7 interacts with CCR3 (physical association). experimental interaction detection, PMID 10733106; competition binding, eosinophil, acute myeloid leukemia cell line, PMID 8642344
CCR3 interacts with CCL2 (physical association). competition binding, eosinophil, acute myeloid leukemia cell line, PMID 8642344
CCR3 interacts with Ccl11 (physical association). competition binding, eosinophil, acute myeloid leukemia cell line, PMID 8642344
CCR3 interacts with GATA1 (physical association; CCR3 dna). chromatin immunoprecipitation assay, lymphocyte, chronic myeloid leukemia cell line, PMID 23636060
CCR3 interacts with GATA2 (physical association; CCR3 dna). chromatin immunoprecipitation assay, T cell, T-lymphocyte cell line, PMID 23636060
Complex of 3 interactors (physical association). experimental interaction detection, PMID 10733106; competition binding, eosinophil, PMID 9365122; nuclear magnetic resonance, PMID 10913244; monoclonal antibody blockade, monocyte-derived dendritic cell, PMID 12218106; competition binding, PMID 16102831
GATA3 interacts with CCR3 (physical association; CCR3 dna). chromatin immunoprecipitation assay, T cell, T-lymphocyte cell line, PMID 23636060; chromatin immunoprecipitation assay, T-helper 1 cell, peripheral blood, PMID 23232398
TBX21 interacts with CCR3 (physical association; CCR3 dna). chromatin immunoprecipitation assay, T-helper 1 cell, peripheral blood, PMID 23232398